cynandione A
Rattus norvegicus, Comparative Toxicogenomics Database, MeSH C403944

Cynandione A results in decreased expression of protein:
- Dpysl2, Hmgb1 (PMID 22309483)

Interactions in context:
- cynandione A inhibits the reaction [Carbon Tetrachloride results in decreased expression of CAT] (PMID 10757424)
- cynandione A inhibits the reaction [Carbon Tetrachloride results in increased secretion of GPT protein] (PMID 10757424)
- cynandione A inhibits the reaction [Carbon Tetrachloride results in decreased expression of GSR] (PMID 10757424)
- cynandione A inhibits the reaction [Carbon Tetrachloride results in increased secretion of SORD protein] (PMID 10757424)
